Pathway figure: NOD-like receptors control various forms of PCD in mammals and filamentous fungi
Paper: Regulated Forms of Cell Death in Fungi. A. Pedro Gonçalves, et al. Front Microbiol. 2017;8:1837. PMC5613156, F3
Automatic matches of the figure's words to Homo sapiens gene names (unchecked): NLRP3, APAF1, GLTP, NWD2, TPR
Automatic matches of the figure's words to Mus musculus gene names (unchecked): Nlrp3, Apaf1, Gltp, Nwd2, Tpr

Caption: NOD-like receptors control various forms of PCD in mammals and filamentous fungi. NLRP3 and APAF1, given as examples, control pyroptosis and apoptosis, respectively. NLRP3 activity is triggered by various DAMPs (damage-associated molecular patterns), which leads to highly inflammatory pyroptotic cell death (Jones et al., ). APAF1 controls the intrinsic apoptotic cell death pathway in mammals (Shakeri et al., ). APAF1 is activated by cytochrome C, released from damaged mitochondria. Three examples are given of fungal NOD-like receptors controlling PCD. HET-E controls the HI PCD reaction in the ascomycete P. anserina. PCD is triggered by incompatible allelic variants of HET-C, a glycolipid transfer protein (GLTP). The downstream signaling pathway of HET-E activation and specific mechanism of cell death are currently unclear. Some fungal NLRs (e.g., NWD2 of P. anserina or PNT1 of Chaetomium globosum) use short amyloid motifs (R0 or PP (pseudo-palindromic) respectively) to induce a cell death reaction that has been linked to necroptosis—inflammatory PCD in metazoans (Loquet and Saupe, ). The molecular cues and events activating NWD2 and PNT1 are not yet identified.
